MNXR176360: endoglucanase (cellotetraose forming)

Reaction: D-cellotetraose (MNXM1371942) = CELLULOSE (MNXM497080) + H2O (WATER)
Not balanced or not checked.
EC numbers: 3.2.1.-

The same reaction in each source database:
- ModelSEED rxn22748 (endoglucanase (cellotetraose forming); RXN-12290.c): H2O + CELLULOSE = Cellotetraose
